CCDC106 (coiled-coil domain containing 106)
Signalling relations curated in SPIKE. Organism: Homo sapiens.

Interacts with: TP53 [PMID 20159018]